bulbocapnine
Oryctolagus cuniculus, Comparative Toxicogenomics Database, MeSH C083807

Effects on cell and tissue processes:
- bulbocapnine inhibits the reaction [Dopamine results in increased vasodilation], in Cardiovascular System (PMID 2429081)
